MNXR158268: Palmitoyl Coenzyme A Hydrolase

Reaction: (7Z)-hexadecenoyl-CoA + H2O = 7-Palmitoleic acid + CoA
Mass and charge balanced.
Compounds:
- (7Z)-hexadecenoyl-CoA (MNXM1101255; chebi:87698), C37H60N7O17P3S, charge -4, SMILES CCCCCCCC/C=C\CCCCCC(=O)SCCNC(=O)CCNC(=O)[C@H](O)C(C)(C)COP(=O)([O-])OP(=O)([O-])OC[C@H]1O[C@@H](N2C=NC3=C2N=CN=C3N)[C@H](O)[C@@H]1OP(=O)([O-])[O-]
- H2O (WATER; mnx:WATER), H2O, charge 0, SMILES [H]O[H]
- 7-Palmitoleic acid (MNXM149560; chebi:165483), C16H30O2, charge 0, SMILES CCCCCCCCC/C=C/CCCCC(=O)O
- CoA (MNXM727276; chebi:57287), C21H32N7O16P3S, charge -4, SMILES CC(C)(COP(=O)([O-])OP(=O)([O-])OC[C@H]1O[C@@H](N2C=NC3=C2N=CN=C3N)[C@H](O)[C@@H]1OP(=O)([O-])[O-])[C@@H](O)C(=O)NCCC(=O)NCCS

The same reaction in each source database:
- BiGG HMR_0234 (Palmitoyl Coenzyme A Hydrolase): Coenzyme A + H+ + 7Z-Hexadecenoic Acid = H2O H2O + 7Z-Hexadecenoyl Coenzyme A
- VMH HMR_0234: Water + 7Z-Hexadecenoyl Coenzyme A => h + Coenzyme A + (E)-6-Hexadecenoic acid
